RHEA:50568: N-terminal methionine N(alpha)-acetyltransferase NatE

Enzyme classification: EC 2.3.1.258, N-terminal methionine N(alpha)-acetyltransferase NatE
Equation: N-terminal L-methionyl-L-seryl-[protein] + acetyl-CoA = N-terminal N(alpha)-acetyl-L-methionyl-L-seryl-[protein] + CoA + H(+)
Left side:
- N-terminal L-methionyl-L-seryl-[protein]: GENERIC:12729; reactive part N-terminal L-methionyl-L-serine residue (CHEBI:133401)
- acetyl-CoA [acetyl-CoA(4−)]: CHEBI:57288; formula C23H34N7O17P3S, charge -4; SMILES CC(=O)SCCNC(=O)CCNC(=O)[C@H](O)C(C)(C)COP(=O)([O-])OP(=O)([O-])OC[C@H]1O[C@@H](n2cnc3c(N)ncnc32)[C@H](O)[C@@H]1OP(=O)([O-])[O-]
Right side:
- N-terminal N(alpha)-acetyl-L-methionyl-L-seryl-[protein]: GENERIC:12728; reactive part N-terminal N(alpha)-acetyl-L-methionyl-L-serine residue (CHEBI:133400)
- CoA [coenzyme A(4−)]: CHEBI:57287; formula C21H32N7O16P3S, charge -4; SMILES CC(C)(COP(=O)([O-])OP(=O)([O-])OC[C@H]1O[C@@H](n2cnc3c(N)ncnc32)[C@H](O)[C@@H]1OP(=O)([O-])[O-])[C@@H](O)C(=O)NCCC(=O)NCCS
- H(+) [hydron]: CHEBI:15378; formula H, charge 1; SMILES [H+]
Reaction SMILES (left to right): *C(=O)[C@H](CO)NC(=O)[C@@H]([NH3+])CCSC.CC(=O)SCCNC(=O)CCNC(=O)[C@H](O)C(C)(C)COP(=O)([O-])OP(=O)([O-])OC[C@H]1O[C@@H](N2C=NC3=C2N=CN=C3N)[C@H](O)[C@@H]1OP(=O)([O-])[O-]>>*C(=O)[C@H](CO)NC(=O)[C@H](CCSC)NC(C)=O.CC(C)(COP(=O)([O-])OP(=O)([O-])OC[C@H]1O[C@@H](N2C=NC3=C2N=CN=C3N)[C@H](O)[C@@H]1OP(=O)([O-])[O-])[C@@H](O)C(=O)NCCC(=O)NCCS.[H+]
Status: approved, chemically balanced.
Gene Ontology function: GO:0120518 protein N-terminal-methionine acetyltransferase activity
Cross-references: MetaCyc RXN-17870
Specific form of: N-terminal L-methionyl-[protein] + acetyl-CoA = N-terminal N(alpha)-acetyl-L-methionyl-[protein] + CoA + H(+) (RHEA:75239)

Enzymes curated in Swiss-Prot (10 proteins, 10 organisms):
- Homo sapiens (Human): NAA50, N-alpha-acetyltransferase 50 (Q9GZZ1; experimental; PMID:19744929, PMID:21900231, PMID:22311970, PMID:27484799)
- Mycobacterium tuberculosis (strain ATCC 25618 / H37Rv): rimI, N-alpha-acetyltransferase RimI (I6YG32; experimental; PMID:27353550)
- Saccharomyces cerevisiae (strain ATCC 204508 / S288c) (Baker's yeast): NAT5, N-alpha-acetyltransferase NAT5 (Q08689; experimental; PMID:25886145)
- Bos taurus (Bovine): NAA50, N-alpha-acetyltransferase 50 (Q0IIJ0; by similarity)
- Danio rerio (Zebrafish) (Brachydanio rerio): naa50, N-alpha-acetyltransferase 50 (Q6DBY2; by similarity)
- Drosophila melanogaster (Fruit fly): san, Probable N-acetyltransferase san (Q9NHD5; by similarity)
- Mus musculus (Mouse): Naa50, N-alpha-acetyltransferase 50 (Q6PGB6; by similarity)
- Pongo abelii (Sumatran orangutan) (Pongo pygmaeus abelii): NAA50, N-alpha-acetyltransferase 50 (Q5RF28; by similarity)
- Xenopus laevis (African clawed frog): naa50, N-alpha-acetyltransferase 50 (Q6GP53; by similarity)
- Xenopus tropicalis (Western clawed frog) (Silurana tropicalis): naa50, N-alpha-acetyltransferase 50 (Q5XGA9; by similarity)

Literature: PMID:18801358, PMID:17502424, PMID:19744929, PMID:25886145, PMID:27353550
